RHEA:78215: D-glutamine + O2 + H2O = 2-oxoglutaramate + H2O2 + NH4(+)

Left side:
- D-glutamine [D-glutamine zwitterion]: CHEBI:58000; formula C5H10N2O3, charge 0; SMILES NC(=O)CC[C@@H]([NH3+])C(=O)[O-]
- O2 [dioxygen]: CHEBI:15379; formula O2, charge 0; SMILES O=O
- H2O [water]: CHEBI:15377; formula H2O, charge 0; SMILES O
Right side:
- 2-oxoglutaramate: CHEBI:16769; formula C5H6NO4, charge -1; SMILES NC(=O)CCC(=O)C(=O)[O-]
- H2O2 [hydrogen peroxide]: CHEBI:16240; formula H2O2, charge 0; SMILES OO
- NH4(+) [ammonium]: CHEBI:28938; formula H4N, charge 1; SMILES [NH4+]
Reaction SMILES (left to right): NC(=O)CC[C@@H]([NH3+])C(=O)[O-].O=O.[H]O[H]>>NC(=O)CCC(=O)C(=O)[O-].[H]OO[H].[H][N+]([H])([H])[H]
Status: approved, chemically balanced.
Gene Ontology function: GO:0003884 D-amino-acid oxidase activity
Specific form of: a D-alpha-amino acid + O2 + H2O = a 2-oxocarboxylate + H2O2 + NH4(+) (RHEA:21816)

Enzymes curated in Swiss-Prot (2 proteins, 2 organisms):
- Dugesia ryukyuensis (Freshwater planarian flatworm): daao, D-amino acid oxidase (T2HG31; physiological direction left-to-right; experimental; PMID:24434168)
- Rasamsonia emersonii (Thermophilic fungus) (Talaromyces emersonii): DAO1, D-amino-acid oxidase (A0A499UB99; physiological direction left-to-right; experimental; PMID:31420577)

Literature: PMID:31420577
